Moore2023 - Gloeocapsopsis dulcis model  (BioModels MODEL2303050001): Tyrosine metabolism
Organism: Gloeocapsopsis dulcis
4 reactions.
The model assigns no subsystems; reactions are grouped by the KEGG pathway of their KEGG reaction, so a group may be only a fragment of its pathway.

- 2-Oxoglutarate + L-Tyrosine ⇌ L-Glutamate + p-hydroxyphenylpyruvate in the cytosol. L-Tyrosine:2-oxoglutarate aminotransferase (EC 2.6.1.57, 2.6.1.1, 2.6.1.9, 2.6.1.5), no gene assigned.
- O2 + p-hydroxyphenylpyruvate → CO2 + Homogentisate in the cytosol. 4-Hydroxyphenylpyruvate:oxygen oxidoreductase (hydroxylating,decarboxylating) (EC 1.13.11.27), no gene assigned.
- H2O + O2 + Tyramine → NH3 + H2O2 + 4-Hydroxyphenylacetaldehyde in the cytosol. Tyramine:oxygen oxidoreductase(deaminating)(flavin-containing) (EC 1.4.99.4, 1.4.9.2, 1.4.3.21, 1.4.3.6, 1.4.3.4), no gene assigned.
- H2O + NAD + 4-Oxobutanoate → NADH + Succinate + 2 H+ in the cytosol. Succinate-semialdehyde:NAD+ oxidoreductase (EC 1.2.1.24, 1.2.1.16), no gene assigned.